Caption: Model for the regulation of Pah1 PA phosphatase (PAP) localization and stability by phosphorylation and dephosphorylation, and the role of PA phosphatase in lipid synthesis. PA phosphatase is phosphorylated (small white circles) by multiple protein kinases in the cytoplasm; the phosphorylated enzyme translocates to the nuclear/ER membrane through its dephosphorylation by the Nem1-Spo7 complex. Dephosphorylated PA phosphatase that is associated with the nuclear/ER membrane catalyzes the conversion of PA to DAG, which is converted to TAG for storage in lipid droplets (LDs). The PA phosphatase molecule catalyzing the dephosphorylation of PA is denoted with blue color. The DAG produced in the PA phosphatase reaction may be converted to the phospholipids PC and/or PE via the Kennedy pathway if cells are supplemented with choline and/or ethanolamine. DAG may be converted to PA by the CTP-dependent DAG kinase (DGK) reaction. The PA phosphatase substrate PA is used for the synthesis of the major ER membrane phospholipids (PC, PE, PI, PS) via CDP-DAG. The unphosphorylated/dephosphorylated forms of PA phosphatase or protein kinase C (PKC)-phosphorylated PA phosphatase are degraded by the 20S proteasome (indicated by the dashed line arrows). More comprehensive descriptions of the lipid synthetic pathways and the regulation of PA phosphatase may be found elsewhere (, , , ).
Paper: Yeast phosphatidic acid phosphatase Pah1 hops and scoots along the membrane phospholipid bilayer. Joanna M. Kwiatek, et al. J Lipid Res. 2020 Aug;61(8):1232-1243. PMC7397741, F1
Pathway figure: Yeast phosphatidic acid phosphatase Pah1 hops and scoots along the membrane phospholipid bilayer
